MNXR172422: reaction in the MetaNetX namespace

Reaction: RhebGTP (MNXM1099892) + mTOR_Raptor_PRAS40_FKBP38 (MNXM1099899) = FKBP38_RhebGTP (MNXM1099893) + mTOR_Raptor_PRAS40 (MNXM1099897)
Not balanced or not checked.
Compounds:
- RhebGTP (MNXM1099892; sabiorkM:30431)
- mTOR_Raptor_PRAS40_FKBP38 (MNXM1099899; sabiorkM:30441)
- FKBP38_RhebGTP (MNXM1099893; sabiorkM:30432)
- mTOR_Raptor_PRAS40 (MNXM1099897; sabiorkM:30438)

The same reaction in each source database:
- SABIO-RK 14576: RhebGTP + mTOR_Raptor_PRAS40_FKBP38 = FKBP38_RhebGTP + mTOR_Raptor_PRAS40
